a 2-acyl-3-O-(beta-D-galactosyl)-sn-glycerol + H2O = 3-beta-D-galactosyl-sn-glycerol + a fatty acid + H(+)
Rhea reaction RHEA:78095

Left side:
- a 2-acyl-3-O-(beta-D-galactosyl)-sn-glycerol [2-O-acyl-3-O-β-D-galactosyl-sn-glycerol]: CHEBI:18063; formula C10H17O9R, charge 0; SMILES *C(=O)O[C@H](CO)CO[C@@H]1O[C@H](CO)[C@H](O)[C@H](O)[C@H]1O
- H2O [water]: CHEBI:15377; formula H2O, charge 0; SMILES O
Right side:
- 3-beta-D-galactosyl-sn-glycerol [3-O-β-D-galactopyranosyl-sn-glycerol]: CHEBI:15754; formula C9H18O8, charge 0; SMILES OC[C@@H](O)CO[C@@H]1O[C@H](CO)[C@H](O)[C@H](O)[C@H]1O
- a fatty acid [fatty acid anion]: CHEBI:28868; formula CO2R, charge -1; SMILES *C(=O)[O-]
- H(+) [hydron]: CHEBI:15378; formula H, charge 1; SMILES [H+]
Reaction SMILES (left to right): *C(=O)O[C@H](CO)CO[C@@H]1O[C@H](CO)[C@H](O)[C@H](O)[C@H]1O.[H]O[H]>>OC[C@@H](O)CO[C@@H]1O[C@H](CO)[C@H](O)[C@H](O)[C@H]1O.*C(=O)[O-].[H+]
Status: preliminary, chemically balanced.
Specific form of: an acyl-3-O-(beta-D-galactosyl)-sn-glycerol + H2O = 3-beta-D-galactosyl-sn-glycerol + a fatty acid + H(+) (RHEA:57088)
